Possible Homo sapiens genes, matched automatically to the figure's text: MAPK14, MAPK3, MAPK8, MAPK11, MAPK13, MAPK12, MAPK1, MAPK9, MAPK10, MAK, PRL

Caption: A model of warts formation on apple shoots induced by B. dothidea invasion. Upon invading apple shoot, B. dothidea released cutinase Bdo_10846 to digest cutin and suberin in epidermal and phellem cells. Unknown monomers released from hydrolyzing the cutin and suberin were recognized by a receptor and triggered the defense response through the (mitogen-activated protein kinase (MAPK) pathway, inducing the subsequent upregulation of pathogenesis-related (PR) gene and suberification-related (SR) genes. As a result, the phellogen formed phelloderm outward and phelloderm inward around the infection site to resist the invading of the pathogen, and suberification was generated in the phelloderm cells surrounding the invading hypha.
Paper: The Cutinase Bdo_10846 Play an Important Role in the Virulence of Botryosphaeria dothidea and in Inducing the Wart Symptom on Apple Plant. Bao-Zhu Dong, et al. Int J Mol Sci. 2021 Feb;22(4):1910. PMC7918748, Figure 7
Pathway figure: Warts formation on apple shoots induced by B
